Bcl11a (MGI:MGI:106190)
Organism: Mus musculus
Type: Gene Ontology causal activity model

Annotated activities:
- Bcl11a acts causally upstream of or within negative regulation of gene expression [mutant phenotype: PMID 19657335]
- Bcl11a acts causally upstream of or within B cell differentiation [mutant phenotype: PMID 12717432]
- Bcl11a acts causally upstream of or within T cell differentiation [mutant phenotype: PMID 12717432]
- Bcl11a has transcription corepressor activity [direct assay: PMID 10744719]
Other statements:
- Bcl11a (located in nucleus) [direct assay: PMID 10744719]